Caption: Simplified biosynthetic pathway from acetate to triglyceride and phospholipid, indicating where radiolabeled sodium acetate and palmitic acid enter the pathway.
Paper: Differential lipid biosynthesis underlies a tradeoff between reproduction and flight capability in a wing-polymorphic cricket. Zhangwu Zhao, et al. Proc Natl Acad Sci U S A. 2002 Dec 24;99(26):16829-16834. PMC139229, F1
Pathway figure: Simplified biosynthetic pathway from acetate to triglyceride and phospholipid, indicating where radiolabeled sodium acetate and palmitic acid enter the pathway
